Granulomatosis with polyangiitis
KEGG disease H01655
Also called: Wegener granulomatosis
Category: Immune system disease

Granulomatosis with polyangitis (GPA) is an idiopathic, systemic inflammatory disease characterized by necrotizing granulomatous inflammation and pauci-immune small- vessel vasculitis of upper and lower respiratory tract and kidneys. The discovery of anti-neutrophil cytoplasmic antibodies (ANCAs) as a marker associated with GPA focused attention on the potential pathogenic role of these antibodies. Although it has been described that ANCAs recognise a variety of myeloid antigens, only antibodies that react with proteinase 3 (Pr3) and myeloperoxidase (MPO) have consistently been linked to vasculitis syndromes. Pr3-ANCA is the predominant autoantibody found in patients with GPA. The discovery of ANCA has made the diagnosis of this disease even more possible but there is almost always a need to confirm the diagnosis via histological examination of the lesional tissue.

Drugs
  Rituximab

Classification
  Human diseases in ICD-11 classification > 04 Diseases of the immune system > Nonorgan specific systemic autoimmune disorders > 4A44  Vasculitis

Cross-references
  ICD-11: 4A44.A1
  MeSH: D014890

References
  Almouhawis HA et al. Wegener's granulomatosis: a review of clinical features and an update in diagnosis and treatment. J Oral Pathol Med 42:507-16 (2013) doi:10.1111/jop.12030
  Sarraf P and Sneller MC. Pathogenesis of Wegener's granulomatosis: current concepts. Expert Rev Mol Med 7:1-19 (2005) doi:10.1017/S146239940500921X
